XMP biosynthesis via salvage pathway in Bacillus mycoides (strain KBAB4) (Bacillus weihenstephanensis)

Class: Purine metabolism

Sub-pathway: XMP from xanthine
Step 1 of 1: Xanthine phosphoribosyltransferase, gene xpt (BcerKBAB4_1490), UniProt A9VMH5, EC 2.4.2.22
  XMP + diphosphate = xanthine + 5-phospho-alpha-D-ribose 1-diphosphate [RHEA:10800]
  Location: Cytoplasm
  Evidence for the pathway: by sequence model
